MetaCyc pathway: actinomycin D biosynthesis

5 reactions in ModelSEED biochemistry, ordered through shared intermediates.

1. rxn40532 | unnamed reaction | ATP + H+ + 3-Hydroxy-4-methylanthranilate <=> PPi + 3-hydroxy-4-methylanthranilyl-adenylate | EC 2.7.7.97
2. rxn43383 | unnamed reaction | ACP + 3-hydroxy-4-methylanthranilyl-adenylate <=> AMP + H+ + 4-HMA-AcmD-Proteins
3. rxn47209 | unnamed reaction | 2 ATP + L-Valine + L-Threonine + 4-HMA-AcmD-Proteins <=> 2 ADP + 2 Phosphate + 2 H+ + 4-MHA-THR-VAL-AcmD-Proteins
4. rxn46871 | unnamed reaction | 3 ATP + 2 S-Adenosyl-L-methionine + Glycine + L-Proline + L-Valine + 4-MHA-THR-VAL-AcmD-Proteins <=> 3 ADP + 3 Phosphate + 2 S-Adenosyl-homocysteine + 5 H+ + ACP + 3-hydroxy-4-methyl-anthranilate pentapeptide lactone
5. rxn41441 | unnamed reaction | 3 O2 + 4 3-hydroxy-4-methyl-anthranilate pentapeptide lactone => 6 H2O + 2 Dactinomycin

Classes: Antibiotic Biosynthesis; Secondary Metabolite Biosynthesis